One subsystem of OptFlux repository model iSR432, a genome-scale metabolic model of an organism that the file does not name: 7 reactions.

- D-Erythrose 4-phosphate + H2O + Phosphoenolpyruvate -> 2-Dehydro-3-deoxy-D-arabino-heptonate 7-phosphate + Phosphate in the cytosol. _3-deoxy-D-arabino-heptulosonate7-phosphatesynthetase (EC 2.5.1.54), no gene assigned.
- 2-Dehydro-3-deoxy-D-arabino-heptonate 7-phosphate -> 3-Dehydroquinate + Phosphate in the cytosol. _3-dehydroquinatesynthase (EC 4.2.3.4), no gene assigned.
- 3-Dehydroquinate <-> 3-Dehydroshikimate + H2O in the cytosol. _3-dehydroquinatedehydratase (EC 4.2.1.10), no gene assigned.
- 3-Dehydroshikimate + H+ + NADPH -> NADP+ + Shikimate in the cytosol. shikimatedehydrogenase (EC 1.1.1.25), no gene assigned.
- ATP C10H12N5O13P3 + Shikimate -> ADP C10H12N5O10P2 + H+ + Shikimate 5-phosphate in the cytosol. shikimatekinase (EC 2.7.1.71), no gene assigned.
- Phosphoenolpyruvate + Shikimate 5-phosphate -> 5-O-(1-Carboxyvinyl)-3-phosphoshikimate + Phosphate in the cytosol. _3-phosphoshikimate1-carboxyvinyltransferase,irreversible (EC 2.5.1.19), no gene assigned.
- 5-O-(1-Carboxyvinyl)-3-phosphoshikimate -> Chorismate + Phosphate in the cytosol. chorismatesynthase (EC 4.2.3.5), no gene assigned.

Subsystem: chorismate synthesis